CDC42EP3: pathway-derived functional interactions
Reactome functional interaction network. Organism: Homo sapiens.

CDC42EP3 is acted on by [catalysis] MAPK6, MAPKAPK5, SEPTIN7.
CDC42EP3 is functionally linked, without direction, to [same complex, shared input] CDC42, RHOQ.